Glycine biosynthesis in Prochlorococcus marinus (strain SARG / CCMP1375 / SS120)

Class: Amino-acid biosynthesis

Sub-pathway: glycine from L-serine
Step 1 of 1: Serine hydroxymethyltransferase, gene glyA (Pro_0290), UniProt Q7VDS8, EC 2.1.2.1
  (6R)-5,10-methylene-5,6,7,8-tetrahydrofolate + glycine + H2O = (6S)-5,6,7,8-tetrahydrofolate + L-serine [RHEA:15481]
  Cofactors: pyridoxal 5'-phosphate
  Location: Cytoplasm
  Function: Catalyzes the reversible interconversion of serine and glycine with tetrahydrofolate (THF) serving as the one-carbon carrier. This reaction serves as the major source of one-carbon groups required for the biosynthesis of purines, thymidylate, methionine, and other important biomolecules. Also exhibits THF-independent aldolase activity toward beta-hydroxyamino acids, producing glycine and aldehydes, via a retro-aldol mechanism.
  Evidence for the pathway: by sequence model
